ERK cascade ( FGF signaling pathway )

Organism: Drosophila melanogaster
Source: INOH (Pathway Commons 12) MI0024262

Evidence (PubMed): 16326394, 17092823

Steps in order:

(1) Phosphorylation reaction
Inputs: Dsor1
Outputs: Dsor1_p {phosphorylated}
Takes place in: cytosol
Catalyst: Raf_p_act {phosphorylated at 701} [plasma membrane (extrinsic to internal side of plasma membrane)]
Evidence (PubMed): 16326394, 17092823
Next: step 2

(2) Phosphorylation reaction
Inputs: ERKA (rl)
Outputs: ERKA_p (rl) {2 x phosphorylated}
Takes place in: cytosol
Catalyst: Dsor1_p {phosphorylated}
Evidence (PubMed): 16326394, 17092823
Next: step 3

(3) Translocation
Inputs: ERKA_p (rl) {2 x phosphorylated} [cytosol]
Outputs: ERKA_p (rl) {2 x phosphorylated} [nucleus]
Evidence (PubMed): 16326394, 17092823
Next: step 4

(4) Phosphorylation reaction
Inputs: PntP2
Outputs: PntP2_p {phosphorylated}
Takes place in: nucleus
Catalyst: ERKA_p (rl) {2 x phosphorylated}
Evidence (PubMed): 16326394, 17092823

Genes (4): Dsor1, Raf, pnt, rl